Organism: Nitrobacter winogradskyi (strain ATCC 25391 / DSM 10237 / CIP 104748 / NCIMB 11846 / Nb-255)

Member: GTP 3',8-cyclase, gene moaA (Nwi_1219), UniProt Q3STB0, EC 4.1.99.22
  GTP + AH2 + S-adenosyl-L-methionine = (8S)-3',8-cyclo-7,8-dihydroguanosine 5'-triphosphate + 5'-deoxyadenosine + L-methionine + A + H(+) [RHEA:49576]
  Cofactors: [4Fe-4S] cluster
  Function: Catalyzes the cyclization of GTP to (8S)-3',8-cyclo-7,8-dihydroguanosine 5'-triphosphate.
  Evidence for the pathway: by sequence model

Pathway: molybdopterin biosynthesis (cofactor biosynthesis) in Nitrobacter winogradskyi (strain ATCC 25391 / DSM 10237 / CIP 104748 / NCIMB 11846 / Nb-255).
